Organism: Homo sapiens

Complexes listed under this subunit:
[this subunit] x2 [PDB; PDB:1yb1]

Subunit: HSD17B11